SynGO synapse annotation of Vti1a
GO-CAM causal activity model. Organism: Rattus norvegicus.
Rationale: Fig4: Vti1a colocalizes with synaptobrevin in mossy fibre nerve terminals. Fig 5: Vti1a is enriched in synaptic vesicle (CPG3) fraction, similar to synaptobrevin. Fig6: To confirm that Vti1a is localized to synaptic vesicles, the CPG3 fraction was analyzed by immunogold electron microscopy. Vti1a antiserum specifically stained synaptic vesicles similar to the staining by synaptic vesicle marker synaptophysin. Figure 1: Antibody specificity was tested by Western blot from brain lysates which recognised the calculated MW (~27 kDa) of the Vti1a protein.. Experimental description: Adult female Sprague Dawley rats were used for the immunoprecipitation and immunofluorescence experiments.
Gene products: Vti1a

Annotated activities:
1. activity of Vti1a [confocal microscopy, electron microscopy, immunodetection assay: PMID 10908612]
   occurs in: synaptic vesicle (part of hippocampal mossy fiber to CA3 synapse) [PMID 10908612]